Alveolar collapse leads to Decrease, Lung function
Key event relationship 2371, AOP-Wiki
Upstream event: Alveolar collapse
Downstream event: Decrease, Lung function

Part of:
- Lung surfactant function inhibition leading to decreased lung function (AOP 302)